Decreased, extracellular serotonin leads to Activation, 5-HT2A (Serotonin 2A)
Key event relationship 1437, AOP-Wiki
Upstream event: Decreased, extracellular serotonin
Downstream event: Activation, 5-HT2A (Serotonin 2A)

Part of:
- Network of SSRIs (selective serotonin reuptake inhibitors) (AOP 214)